Cisplatin
Oryctolagus cuniculus, Comparative Toxicogenomics Database, MeSH D002945

Cisplatin results in increased phosphorylation of protein:
- MAPK8, MAPK9 (PMID 25560393)

Cisplatin results in decreased activity of protein:
- PNPLA8 (PMID 15153555)

Interactions in context:
- Cisplatin results in increased expression of and results in increased phosphorylation of JUN protein (PMID 25560393)
- pyrazolanthrone inhibits the reaction [Cisplatin results in increased phosphorylation of JUN protein] (PMID 25560393)

Effects on cell and tissue processes:
- Cisplatin results in increased positive regulation of apoptotic process, in Adipocytes, Cells, Cultured (PMID 25560393)
- [pyrazolanthrone co-treated with Cisplatin] results in increased positive regulation of apoptotic process, in Adipocytes, Cells, Cultured (PMID 25560393)
- [1,3-benzothiazol-2-yl(2-((2-(3-pyridinyl)ethyl)amino)-4-pyrimidinyl)acetonitrile co-treated with Cisplatin] results in increased positive regulation of cell death, in Adipocytes, Cells, Cultured (PMID 25560393)
- Cisplatin results in increased positive regulation of JNK cascade, in Adipocytes, Cells, Cultured (PMID 25560393)
